DRC3 (Homo sapiens): relations recorded in Comparative Toxicogenomics Database

DRC3 is affected by Aflatoxin B2 alpha [PMID 30157460]; BKM120 [PMID 36139627]; N(alpha)-methyl-L-tryptophan [PMID 31054353]; aristolochic acid A [PMID 33212167]; benzo[a]pyrene [PMID 30157460]; bisphenol A [PMID 31601247]; crocidolite asbestos [PMID 29523930]; fulvestrant [PMID 31601247]; leflunomide [PMID 28988120]; naphthoquinone [PMID 23811387]; paracetamol [PMID 26690555, 33387578]; sotorasib [PMID 36139627]; sunitinib [PMID 31533062]; trametinib [PMID 36139627]; valproic acid [PMID 29154799].